Complex: G-protein coupled receptor 83
Organism: Homo sapiens
Source: CORUM
Cell line: COS-7 cells; HEK293 cells
Purification: enzyme linked immunosorbent assay; bimolecular fluorescence complementation
Reference: PMID 27936173
The G-protein coupled receptor 83 (GPR83) was first described as glucocorticoid-induced receptor (GIR; also termed GPR72 and GPR73). Mouse Gpr83 was found to play a regulatory role in thermogenesis and to participate in the control of circulating adiponectin levels. The Gpr83 knock-out mouse is protected against diet-induced obesity and mGPR83 has been suggested to be a determinant in systemic energy metabolism. The neuropeptide PEN was recently described as a potent GPR83 ligand (PMID: 27936173).
Synonyms: GPR83 homodimer
Functions: temperature homeostasis; G protein-coupled receptor signaling pathway; neuropeptide signaling pathway; energy homeostasis

Subunits (1):
- GPR83 (G protein-coupled receptor 83): G-protein coupled receptor 83; 2 copies
